Pathway figure: Human Glycinamide Ribonucleotide Transformylase: Active Site Mutants as Mechanistic Probes
Paper: Human Glycinamide Ribonucleotide Transformylase: Active Site Mutants as Mechanistic Probes. Wanda Manieri, et al. Biochemistry. ;46(1):156-163. PMC2518408, SF1

Caption: Glycinamide ribonucleotide transformylase (GART, EC 2.1.2.2) catalyzes the transfer of the formyl group from N10-formyl tetrahydrofolate to the primary, side-chain amino group of glycinamide ribonucleotide (GAR) to yield formyl-glycinamide ribonucleotide (FGAR) and tetrahydrofolate (), ultimately resulting in the incorporation of C-8 into inosinic acid (IMP). This reaction is the third step and the first of two folate-dependent formyl transfers in the de novo purine biosynthetic pathway. GART was first discovered and partially characterized from pigeon liver in pioneering investigations by Warren and Buchanan ().
